precondylocarpine acetate:NADP+ oxidoreductase
KEGG reaction R13445

[Equation]
Dehydrosecodine + Acetate + NADP+ <=> Precondylocarpine acetate + NADPH + H+

[Compounds]
  NADPH (C00005, C21H30N7O17P3)
  NADP+ (C00006, C21H29N7O17P3)
  Acetate (C00033, C2H4O2)
  H+ (C00080, H)
  Precondylocarpine acetate (C22934, C23H27N2O4)
  Dehydrosecodine (C22960, C21H24N2O2)

[Enzymes]
  precondylocarpine acetate reductase (EC 1.3.1.128)

[References]
  DeMars MD 2nd and O'Connor SE. Evolution and diversification of carboxylesterase-like [4+2] cyclases in aspidosperma and iboga alkaloid biosynthesis. Proc Natl Acad Sci U S A 121:e2318586121 (2024) PMID:38319969
